iCstr1054FB23 (BioModels MODEL2304270001): Xylene degradation
Organism: Corynebacterium striatum
1 reaction.

reaction | equation | compartment | EC | gene rule | PMID
4-hydroxy-2-oxopentanoate aldolase | 4-Hydroxy-2-oxopentanoate → Acetaldehyde + Pyruvate | default | 4.1.2.n4, 4.1.3.39 | - | -